Pathway figure: Tumor resistance to protein kinase inhibitors
Paper: Combing the Cancer Genome for Novel Kinase Drivers and New Therapeutic Targets. Pedro Torres-Ayuso, et al. Cancers (Basel). 2019 Dec;11(12):1972. PMC6966563, F2

Caption: Mechanisms of tumor resistance to protein kinase inhibitors. (A) Mutations in the hinge region of protein kinases, such as in the gatekeeper residue (exemplified by T on the wild-type (WT) kinase) into bulkier amino acids can impair binding of small molecules due to steric restrictions. (B) The relief of negative regulatory signals, such as when treating with mTOR inhibitors, can lead to undesired reactivation of the inhibited pathway or of compensatory signaling cascades. (C) Resistance to B-RAF inhibitors is frequently achieved through increased expression of protein kinases that can phosphorylate MEK and compensate for B-RAF inhibition. (D) Treatment with B-RAF inhibitors can lead to paradoxical reactivation of the RAF–MEK–ERK signaling cascade by promoting B-RAF and C-RAF dimerization, as well as interaction of the RAF dimer with active RAS.
